Relations of Homo sapiens N-carbamoyl-beta-alaninate in Recon X, through Pathway Commons
Pathway Commons derived these pairs by rule from the database's reactions. Any PMIDs belong to those reactions, and may not test the pair.

N-carbamoyl-beta-alaninate is produced from 5,6-dihydrouracil [PMID 8973361, 9718352].
N-carbamoyl-beta-alaninate is used to produce ammonium [PMID 10542323, 12450676, 15385443]; beta-alanine [PMID 10542323, 12450676].